GS-HPV I (cpd23115) in ModelSEED biochemistry

formula C20H26N3O10S, charge -1, mass 501.0; SMILES COc1cc(C(=O)[C@H](CO)SC[C@H](NC(=O)CC[C@H]([NH3+])C(=O)[O-])C(=O)NCC(=O)[O-])ccc1O; InChIKey JVCNUEGHNWPYGP-HUBLWGQQSA-M

Synonyms: (2R)-2-(glutathion-S-yl)-3-hydroxy-1-(4-hydroxy-3-methoxyphenyl)propan-1-one; (2S)-2-(glutathion-S-yl)-3-hydroxy-1-(4-hydroxy-3-methoxyphenyl)propan-1-one; GS-HPV II; alpha-(glutathion-S-yl)-beta-hydroxypropiovanillone I; alpha-(glutathion-S-yl)-beta-hydroxypropiovanillone II; alpha-glutathionyl-beta-hydroxypropiovanillone I; alpha-glutathionyl-beta-hydroxypropiovanillone II

MetaCyc CPD-11866, CPD-11880

Formed in:
- GSH + (+)-(betaS)-MPHPV <=> Guaiacol + GS-HPV I (rxn21206)
- GSH + (-)-(betaR)-MPHPV <=> Guaiacol + GS-HPV I (rxn21207)
- HPV => GSH + GS-HPV I (rxn45028)
Consumed in:
- GSH + GS-HPV I <=> Oxidized glutathione + HPV (rxn21209)